Fenthion
Chrysemys picta, Comparative Toxicogenomics Database, MeSH D005284

Interactions in context:
- Fenthion inhibits the reaction [[6-fluorotestosterone co-treated with Norgestrel] binds to and results in increased activity of AR protein] (PMID 33049310)
- Fenthion binds to and results in increased activity of ESR1 protein (PMID 33049310)
- Fenthion binds to and results in increased activity of THRA protein (PMID 33049310)
